Peptidoglycan biosynthesis in Lysinibacillus sphaericus (Bacillus sphaericus)

Class: Cell wall biogenesis

Member: Glutamate racemase, gene murI, UniProt P52972, EC 5.1.1.3
  L-glutamate = D-glutamate [RHEA:12813]
  Evidence for the pathway: by sequence model
